MNXR123502: trans-delta2-cis,cis-delta11,23-C42:3-[acyl-carrier protein] reductase

Reaction: NADH + O-[S-(2E,11Z,23Z-dotetracontatrienoylpantetheine)-4'-phosphoryl]-L-serine residue + H(+) = O-[S-(11Z,23Z-dotetracontadienoylpantetheine)-4'-phosphoryl]-L-serine residue + NAD(+)
Mass and charge balanced.
Compounds:
- NADH (MNXM10; chebi:57945), C21H27N7O14P2, charge -2, SMILES NC(=O)C1=CN([C@@H]2O[C@H](COP(=O)([O-])OP(=O)([O-])OC[C@H]3O[C@@H](N4C=NC5=C4N=CN=C5N)[C@H](O)[C@@H]3O)[C@@H](O)[C@H]2O)C=CC1
- O-[S-(2E,11Z,23Z-dotetracontatrienoylpantetheine)-4'-phosphoryl]-L-serine residue (MNXM13105; chebi:87892), C56H101N3O9PS*2, charge -1, SMILES [*]N[C@@H](COP(=O)([O-])OCC(C)(C)[C@@H](O)C(=O)NCCC(=O)NCCSC(=O)/C=C/CCCCCCC/C=C\CCCCCCCCCC/C=C\CCCCCCCCCCCCCCCCCC)C([*])=O
- H(+) (MNXM1; mnx:PROTON), H, charge 1, SMILES [H+]
- O-[S-(11Z,23Z-dotetracontadienoylpantetheine)-4'-phosphoryl]-L-serine residue (MNXM11014; chebi:87893), C56H103N3O9PS*2, charge -1, SMILES [*]N[C@@H](COP(=O)([O-])OCC(C)(C)[C@@H](O)C(=O)NCCC(=O)NCCSC(=O)CCCCCCCCC/C=C\CCCCCCCCCC/C=C\CCCCCCCCCCCCCCCCCC)C([*])=O
- NAD(+) (MNXM8; chebi:57540), C21H26N7O14P2, charge -1, SMILES NC(=O)C1=CC=C[N+]([C@@H]2O[C@H](COP(=O)([O-])OP(=O)([O-])OC[C@H]3O[C@@H](N4C=NC5=C4N=CN=C5N)[C@H](O)[C@@H]3O)[C@@H](O)[C@H]2O)=C1
EC numbers: 1.3.1.10 (enoyl-[acyl-carrier-protein] reductase (NADPH, Si-specific)); 1.3.1.118 (meromycolic acid enoyl-[acyl-carrier-protein] reductase)

The same reaction in each source database:
- MetaCyc RXN1G-196 (trans-delta2-cis,cis-delta11,23-C42:3-[acyl-carrier protein] reductase): a cis,cis-delta11,23-C42:2-[acp] + NAD+ <= a trans-delta2-cis,cis-delta11,23-C42:3-[acp] + NADH + H+
- ModelSEED rxn26585 (trans-delta2-cis,cis-delta11,23-C42:3-[acyl-carrier protein] reductase (NADPH, B-specific); RXN1G-196.c; trans-delta2-cis,cis-delta11,23-C42:3-[acyl-carrier protein] reductase): NADH + H+ + a trans-delta2-cis,cis-delta11,23-C42:3-[acp] = NAD + a cis,cis-delta11,23-C42:2-[acp]
- ModelSEED rxn38579 (trans-delta2-cis,cis-delta11,23-C42:3-[acyl-carrier protein] reductase (NADPH, B-specific); RXN1G-196.d; trans-delta2-cis,cis-delta11,23-C42:3-[acyl-carrier protein] reductase): NADH + H+ + a trans-delta2-cis,cis-delta11,23-C42:3-[acp] = NAD + a cis,cis-delta11,23-C42:2-[acp]
